RHEA:42712: tRNA (uracil(54)-C(5))-methyltransferase

Enzyme classification: EC 2.1.1.35, tRNA (uracil(54)-C(5))-methyltransferase
Equation: uridine(54) in tRNA + S-adenosyl-L-methionine = 5-methyluridine(54) in tRNA + S-adenosyl-L-homocysteine + H(+)
Left side:
- uridine(54) in tRNA: GENERIC:10193; reactive part UMP residue (CHEBI:65315, position 54)
- S-adenosyl-L-methionine [S-adenosyl-L-methionine zwitterion]: CHEBI:59789; formula C15H23N6O5S, charge 1; SMILES C[S+](CC[C@H]([NH3+])C(=O)[O-])C[C@H]1O[C@@H](n2cnc3c(N)ncnc32)[C@H](O)[C@@H]1O
Right side:
- 5-methyluridine(54) in tRNA: GENERIC:10167; reactive part 5-methyluridine 5'-phosphate residue (CHEBI:74447, position 54)
- S-adenosyl-L-homocysteine [S-adenosyl-L-homocysteine zwitterion]: CHEBI:57856; formula C14H20N6O5S, charge 0; SMILES Nc1ncnc2c1ncn2[C@@H]1O[C@H](CSCC[C@H]([NH3+])C(=O)[O-])[C@@H](O)[C@H]1O
- H(+) [hydron]: CHEBI:15378; formula H, charge 1; SMILES [H+]
Reaction SMILES (left to right): *O[C@H]1[C@@H](O)[C@H](N2C=CC(=O)NC2=O)O[C@@H]1COP(*)(=O)[O-].C[S+](CC[C@H]([NH3+])C(=O)[O-])C[C@H]1O[C@@H](N2C=NC3=C2N=CN=C3N)[C@H](O)[C@@H]1O>>*O[C@H]1[C@@H](O)[C@H](N2C=C(C)C(=O)NC2=O)O[C@@H]1COP(*)(=O)[O-].NC1=NC=NC2=C1N=CN2[C@@H]1O[C@H](CSCC[C@H]([NH3+])C(=O)[O-])[C@@H](O)[C@H]1O.[H+]
Status: approved, chemically balanced.
Gene Ontology function: GO:0030697 tRNA (uracil(54)-C5)-methyltransferase activity, S-adenosyl methionine-dependent
Cross-references: EcoCyc TRNA-URACIL-5--METHYLTRANSFERASE-RXN; MetaCyc TRNA-URACIL-5--METHYLTRANSFERASE-RXN; KEGG R00594
Specific form of: a uridine in RNA + S-adenosyl-L-methionine = a 5-methyluridine in RNA + S-adenosyl-L-homocysteine + H(+) (RHEA:69867)

Enzymes curated in Swiss-Prot (195 proteins, 193 organisms):
- Escherichia coli (strain K12): trmA, tRNA/tmRNA (uracil-C(5))-methyltransferase (P23003; experimental; PMID:23603891)
- Homo sapiens (Human): TRMT2A, tRNA (uracil-5-)-methyltransferase homolog A (Q8IZ69; physiological direction left-to-right; experimental; PMID:33799331); TRMT2B, tRNA (uracil-5-)-methyltransferase homolog B (Q96GJ1; physiological direction left-to-right; experimental; PMID:31948311)
- Mus musculus (Mouse): Trmt2a, tRNA (uracil-5-)-methyltransferase homolog A (Q8BNV1; physiological direction left-to-right; by similarity); Trmt2b, tRNA (uracil-5-)-methyltransferase homolog B (Q8BQJ6; physiological direction left-to-right; experimental; PMID:31736397)
- Pyrococcus abyssi (strain GE5 / Orsay): PYRAB10780, tRNA (uracil(54)-C(5))-methyltransferase (Q9UZR7; experimental; PMID:18069966)
- Saccharomyces cerevisiae (strain ATCC 204508 / S288c) (Baker's yeast): TRM2, tRNA (uracil(54)-C(5))-methyltransferase (P33753; experimental; PMID:10864043)
- Acinetobacter baumannii (strain AB0057): trmA, tRNA/tmRNA (uracil-C(5))-methyltransferase (B7I4Y4; by sequence model)
- Acinetobacter baumannii (strain AB307-0294): trmA, tRNA/tmRNA (uracil-C(5))-methyltransferase (B7H3Q6; by sequence model)
- Acinetobacter baumannii (strain ACICU): trmA, tRNA/tmRNA (uracil-C(5))-methyltransferase (B2HYZ7; by sequence model)
- Acinetobacter baumannii (strain ATCC 17978 / DSM 105126 / CIP 53.77 / LMG 1025 / NCDC KC755 / 5377): trmA, tRNA/tmRNA (uracil-C(5))-methyltransferase (A3M4W0; by sequence model)
- Acinetobacter baumannii (strain AYE): trmA, tRNA/tmRNA (uracil-C(5))-methyltransferase (B0VCX5; by sequence model)
- Acinetobacter baumannii (strain SDF): trmA, tRNA/tmRNA (uracil-C(5))-methyltransferase (B0VR22; by sequence model)
- Acinetobacter baylyi (strain ATCC 33305 / BD413 / ADP1): trmA, tRNA/tmRNA (uracil-C(5))-methyltransferase (Q6FBS0; by sequence model)
- Actinobacillus pleuropneumoniae serotype 3 (strain JL03): trmA, tRNA/tmRNA (uracil-C(5))-methyltransferase (B0BU06; by sequence model)
- Actinobacillus pleuropneumoniae serotype 5b (strain L20): trmA, tRNA/tmRNA (uracil-C(5))-methyltransferase (A3N3R7; by sequence model)
- Actinobacillus pleuropneumoniae serotype 7 (strain AP76): trmA, tRNA/tmRNA (uracil-C(5))-methyltransferase (B3GZC6; by sequence model)
- Actinobacillus succinogenes (strain ATCC 55618 / DSM 22257 / CCUG 43843 / 130Z): trmA, tRNA/tmRNA (uracil-C(5))-methyltransferase (A6VLF9; by sequence model)
- Aeromonas hydrophila subsp. hydrophila (strain ATCC 7966 / DSM 30187 / BCRC 13018 / CCUG 14551 / JCM 1027 / KCTC 2358 / NCIMB 9240 / NCTC 8049): trmA, tRNA/tmRNA (uracil-C(5))-methyltransferase (A0KQR3; by sequence model)
- Aeromonas salmonicida (strain A449): trmA, tRNA/tmRNA (uracil-C(5))-methyltransferase (A4SHG2; by sequence model)
- Aggregatibacter aphrophilus (strain NJ8700) (Haemophilus aphrophilus): trmA, tRNA/tmRNA (uracil-C(5))-methyltransferase (C6AQU6; by sequence model)
- Aliarcobacter butzleri (strain RM4018) (Arcobacter butzleri): trmA, tRNA/tmRNA (uracil-C(5))-methyltransferase (A8EWU8; by sequence model)
- Aliivibrio fischeri (strain ATCC 700601 / ES114) (Vibrio fischeri): trmA, tRNA/tmRNA (uracil-C(5))-methyltransferase (Q5E215; by sequence model)
- Aliivibrio fischeri (strain MJ11) (Vibrio fischeri): trmA, tRNA/tmRNA (uracil-C(5))-methyltransferase (B5FCA6; by sequence model)
- Aliivibrio salmonicida (strain LFI1238) (Vibrio salmonicida (strain LFI1238)): trmA, tRNA/tmRNA (uracil-C(5))-methyltransferase (B6ENT4; by sequence model)
- Alteromonas mediterranea (strain DSM 17117 / CIP 110805 / LMG 28347 / Deep ecotype): trmA, tRNA/tmRNA (uracil-C(5))-methyltransferase (B4RYR7; by sequence model)
- Aromatoleum aromaticum (strain DSM 19018 / LMG 30748 / EbN1) (Azoarcus sp. (strain EbN1)): trmA, tRNA/tmRNA (uracil-C(5))-methyltransferase (Q5P8D0; by sequence model)
- Azoarcus olearius: trmA, tRNA/tmRNA (uracil-C(5))-methyltransferase (A1K524; by sequence model)
- Azotobacter vinelandii (strain DJ / ATCC BAA-1303): trmA, tRNA/tmRNA (uracil-C(5))-methyltransferase (C1DLS8; by sequence model)
- Campylobacter concisus (strain 13826): trmA, tRNA/tmRNA (uracil-C(5))-methyltransferase (A7ZDV3; by sequence model)
- Campylobacter curvus (strain 525.92): trmA, tRNA/tmRNA (uracil-C(5))-methyltransferase (A7GY40; by sequence model)
- Campylobacter fetus subsp. fetus (strain 82-40): trmA, tRNA/tmRNA (uracil-C(5))-methyltransferase (A0RPL1; by sequence model)
- Campylobacter hominis (strain ATCC BAA-381 / DSM 21671 / CCUG 45161 / LMG 19568 / NCTC 13146 / CH001A): trmA, tRNA/tmRNA (uracil-C(5))-methyltransferase (A7I332; by sequence model)
- Campylobacter jejuni (strain RM1221): trmA, tRNA/tmRNA (uracil-C(5))-methyltransferase (Q5HUW5; by sequence model)
- Campylobacter jejuni subsp. doylei (strain ATCC BAA-1458 / RM4099 / 269.97): trmA, tRNA/tmRNA (uracil-C(5))-methyltransferase (A7H422; by sequence model)
- Campylobacter jejuni subsp. jejuni serotype O:2 (strain ATCC 700819 / NCTC 11168): trmA, tRNA/tmRNA (uracil-C(5))-methyltransferase (Q9PP92; by sequence model)
- Campylobacter jejuni subsp. jejuni serotype O:23/36 (strain 81-176): trmA, tRNA/tmRNA (uracil-C(5))-methyltransferase (A1VZH5; by sequence model)
- Campylobacter jejuni subsp. jejuni serotype O:6 (strain 81116 / NCTC 11828): trmA, tRNA/tmRNA (uracil-C(5))-methyltransferase (A8FLP0; by sequence model)
- Campylobacter lari (strain RM2100 / D67 / ATCC BAA-1060): trmA, tRNA/tmRNA (uracil-C(5))-methyltransferase (B9KCK3; by sequence model)
- Cellvibrio japonicus (strain Ueda107) (Pseudomonas fluorescens subsp. cellulosa): trmA, tRNA/tmRNA (uracil-C(5))-methyltransferase (B3PJ74; by sequence model)
- Chromohalobacter israelensis (strain ATCC BAA-138 / DSM 3043 / CIP 106854 / NCIMB 13768 / 1H11) (Chromohalobacter salexigens): trmA, tRNA/tmRNA (uracil-C(5))-methyltransferase (Q1QXW4; by sequence model)
- Citrobacter koseri (strain ATCC BAA-895 / CDC 4225-83 / SGSC4696): trmA, tRNA/tmRNA (uracil-C(5))-methyltransferase (A8AKV5; by sequence model)
- Colwellia psychrerythraea (strain 34H / ATCC BAA-681) (Vibrio psychroerythus): trmA, tRNA/tmRNA (uracil-C(5))-methyltransferase (Q48A12; by sequence model)
- Cronobacter sakazakii (strain ATCC BAA-894) (Enterobacter sakazakii): trmA, tRNA/tmRNA (uracil-C(5))-methyltransferase (A7ML95; by sequence model)
- Danio rerio (Zebrafish) (Brachydanio rerio): trmt2b, tRNA (uracil-5-)-methyltransferase homolog B (A4QP75; physiological direction left-to-right; by similarity)
- Dechloromonas aromatica (strain RCB): trmA, tRNA/tmRNA (uracil-C(5))-methyltransferase (Q47F12; by sequence model)
- Dichelobacter nodosus (strain VCS1703A): trmA, tRNA/tmRNA (uracil-C(5))-methyltransferase (A5EXH9; by sequence model)
- Dickeya chrysanthemi (strain Ech1591) (Dickeya zeae (strain Ech1591)): trmA, tRNA/tmRNA (uracil-C(5))-methyltransferase (C6CG41; by sequence model)
- Ectopseudomonas mendocina (strain ymp) (Pseudomonas mendocina): trmA, tRNA/tmRNA (uracil-C(5))-methyltransferase (A4XQI3; by sequence model)
- Edwardsiella ictaluri (strain 93-146): trmA, tRNA/tmRNA (uracil-C(5))-methyltransferase (C5BC48; by sequence model)
- Enterobacter sp. (strain 638): trmA, tRNA/tmRNA (uracil-C(5))-methyltransferase (A4WG46; by sequence model)
- Erwinia tasmaniensis (strain DSM 17950 / CFBP 7177 / CIP 109463 / NCPPB 4357 / Et1/99): trmA, tRNA/tmRNA (uracil-C(5))-methyltransferase (B2VGA5; by sequence model)
- Escherichia coli (strain 55989 / EAEC): trmA, tRNA/tmRNA (uracil-C(5))-methyltransferase (B7LA67; by sequence model)
- Escherichia coli (strain ATCC 8739 / DSM 1576 / NBRC 3972 / NCIMB 8545 / WDCM 00012 / Crooks): trmA, tRNA/tmRNA (uracil-C(5))-methyltransferase (B1IVB3; by sequence model)
- Escherichia coli (strain B / BL21-DE3): trmA, tRNA/tmRNA (uracil-C(5))-methyltransferase (C5WBK5; by sequence model)
- Escherichia coli (strain B / REL606): trmA, tRNA/tmRNA (uracil-C(5))-methyltransferase (C6UJK3; by sequence model)
- Escherichia coli (strain K12 / DH10B): trmA, tRNA/tmRNA (uracil-C(5))-methyltransferase (B1XBX6; by sequence model)
- Escherichia coli (strain K12 / MC4100 / BW2952): trmA, tRNA/tmRNA (uracil-C(5))-methyltransferase (C5A0R4; by sequence model)
- Escherichia coli (strain SE11): trmA, tRNA/tmRNA (uracil-C(5))-methyltransferase (B6I5I3; by sequence model)
- Escherichia coli (strain SMS-3-5 / SECEC): trmA, tRNA/tmRNA (uracil-C(5))-methyltransferase (B1LNS5; by sequence model)
- Escherichia coli (strain UTI89 / UPEC): trmA, tRNA/tmRNA (uracil-C(5))-methyltransferase (Q1R3U2; by sequence model)
- Escherichia coli O127:H6 (strain E2348/69 / EPEC): trmA, tRNA/tmRNA (uracil-C(5))-methyltransferase (B7UNU5; by sequence model)
- Escherichia coli O139:H28 (strain E24377A / ETEC): trmA, tRNA/tmRNA (uracil-C(5))-methyltransferase (A7ZUI5; by sequence model)
- Escherichia coli O157:H7: trmA, tRNA/tmRNA (uracil-C(5))-methyltransferase (Q8X723; by sequence model)
- Escherichia coli O157:H7 (strain EC4115 / EHEC): trmA, tRNA/tmRNA (uracil-C(5))-methyltransferase (B5Z069; by sequence model)
- Escherichia coli O17:K52:H18 (strain UMN026 / ExPEC): trmA, tRNA/tmRNA (uracil-C(5))-methyltransferase (B7NFR5; by sequence model)
- Escherichia coli O1:K1 / APEC: trmA, tRNA/tmRNA (uracil-C(5))-methyltransferase (A1AIE7; by sequence model)
- Escherichia coli O45:K1 (strain S88 / ExPEC): trmA, tRNA/tmRNA (uracil-C(5))-methyltransferase (B7MIA5; by sequence model)
- Escherichia coli O6:H1 (strain CFT073 / ATCC 700928 / UPEC): trmA, tRNA/tmRNA (uracil-C(5))-methyltransferase (Q8CXW3; by sequence model)
- Escherichia coli O6:K15:H31 (strain 536 / UPEC): trmA, tRNA/tmRNA (uracil-C(5))-methyltransferase (Q0TA91; by sequence model)
- Escherichia coli O7:K1 (strain IAI39 / ExPEC): trmA, tRNA/tmRNA (uracil-C(5))-methyltransferase (B7NU35; by sequence model)
- Escherichia coli O8 (strain IAI1): trmA, tRNA/tmRNA (uracil-C(5))-methyltransferase (B7M721; by sequence model)
- Escherichia coli O81 (strain ED1a): trmA, tRNA/tmRNA (uracil-C(5))-methyltransferase (B7MR93; by sequence model)
- Escherichia coli O9:H4 (strain HS): trmA, tRNA/tmRNA (uracil-C(5))-methyltransferase (A8A773; by sequence model)
- Escherichia fergusonii (strain ATCC 35469 / DSM 13698 / CCUG 18766 / IAM 14443 / JCM 21226 / LMG 7866 / NBRC 102419 / NCTC 12128 / CDC 0568-73): trmA, tRNA/tmRNA (uracil-C(5))-methyltransferase (B7LUM8; by sequence model)
- Glaesserella parasuis serovar 5 (strain SH0165) (Haemophilus parasuis): trmA, tRNA/tmRNA (uracil-C(5))-methyltransferase (B8F7Z1; by sequence model)
- Haemophilus ducreyi (strain 35000HP / ATCC 700724): trmA, tRNA/tmRNA (uracil-C(5))-methyltransferase (Q7U339; by sequence model)
- Haemophilus influenzae (strain 86-028NP): trmA, tRNA/tmRNA (uracil-C(5))-methyltransferase (Q4QM53; by sequence model)
- Haemophilus influenzae (strain ATCC 51907 / DSM 11121 / KW20 / Rd): trmA, tRNA/tmRNA (uracil-C(5))-methyltransferase (P31812; by sequence model)
- Haemophilus influenzae (strain PittEE): trmA, tRNA/tmRNA (uracil-C(5))-methyltransferase (A5UDM6; by sequence model)
- Helicobacter hepaticus (strain ATCC 51449 / 3B1): trmA, tRNA/tmRNA (uracil-C(5))-methyltransferase (Q7U326; by sequence model)
- Histophilus somni (strain 129Pt) (Haemophilus somnus): trmA, tRNA/tmRNA (uracil-C(5))-methyltransferase (Q0I1I7; by sequence model)
- Histophilus somni (strain 2336) (Haemophilus somnus): trmA, tRNA/tmRNA (uracil-C(5))-methyltransferase (B0UVN9; by sequence model)
- Hydrogenovibrio crunogenus (strain DSM 25203 / XCL-2) (Thiomicrospira crunogena): trmA, tRNA/tmRNA (uracil-C(5))-methyltransferase (Q31JA4; by sequence model)
- Idiomarina loihiensis (strain ATCC BAA-735 / DSM 15497 / L2-TR): trmA, tRNA/tmRNA (uracil-C(5))-methyltransferase (Q5QVT1; by sequence model)
- Klebsiella pneumoniae subsp. pneumoniae (strain ATCC 700721 / MGH 78578): trmA, tRNA/tmRNA (uracil-C(5))-methyltransferase (A6TGE9; by sequence model)
- Klebsiella variicola (strain 342) (Klebsiella pneumoniae): trmA, tRNA/tmRNA (uracil-C(5))-methyltransferase (B5XZ11; by sequence model)
- Mannheimia succiniciproducens (strain KCTC 0769BP / MBEL55E): trmA, tRNA/tmRNA (uracil-C(5))-methyltransferase (Q65PY6; by sequence model)
- Marinomonas sp. (strain MWYL1): trmA, tRNA/tmRNA (uracil-C(5))-methyltransferase (A6W3C7; by sequence model)
- Musicola paradisiaca (strain Ech703) (Dickeya paradisiaca) (Dickeya dadantii): trmA, tRNA/tmRNA (uracil-C(5))-methyltransferase (C6C5A0; by sequence model)
- Nautilia profundicola (strain ATCC BAA-1463 / DSM 18972 / AmH): trmA, tRNA/tmRNA (uracil-C(5))-methyltransferase (B9LA97; by sequence model)
- Neisseria gonorrhoeae: trmA, tRNA/tmRNA (uracil-C(5))-methyltransferase (P55134)
- Neisseria gonorrhoeae (strain ATCC 700825 / FA 1090): trmA, tRNA/tmRNA (uracil-C(5))-methyltransferase (Q5F757; by sequence model)
- Neisseria gonorrhoeae (strain NCCP11945): trmA, tRNA/tmRNA (uracil-C(5))-methyltransferase (B4RN45; by sequence model)
- Neisseria meningitidis serogroup A / serotype 4A (strain DSM 15465 / Z2491): trmA, tRNA/tmRNA (uracil-C(5))-methyltransferase (Q9JT82; by sequence model)
- Neisseria meningitidis serogroup B (strain ATCC BAA-335 / MC58): trmA, tRNA/tmRNA (uracil-C(5))-methyltransferase (Q9JYA0; by sequence model)
- Neisseria meningitidis serogroup C (strain 053442): trmA, tRNA/tmRNA (uracil-C(5))-methyltransferase (A9M1Q1; by sequence model)
- Neisseria meningitidis serogroup C / serotype 2a (strain ATCC 700532 / DSM 15464 / FAM18): trmA, tRNA/tmRNA (uracil-C(5))-methyltransferase (A1KV88; by sequence model)
- Nitratiruptor sp. (strain SB155-2): trmA, tRNA/tmRNA (uracil-C(5))-methyltransferase (A6Q2V7; by sequence model)
- Pasteurella multocida (strain Pm70): trmA, tRNA/tmRNA (uracil-C(5))-methyltransferase (Q9CK32; by sequence model)
- Pectobacterium atrosepticum (strain SCRI 1043 / ATCC BAA-672) (Erwinia carotovora subsp. atroseptica): trmA, tRNA/tmRNA (uracil-C(5))-methyltransferase (Q6CZB4; by sequence model)
- Pectobacterium carotovorum subsp. carotovorum (strain PC1): trmA, tRNA/tmRNA (uracil-C(5))-methyltransferase (C6DHQ1; by sequence model)
- Photobacterium profundum (strain SS9): trmA, tRNA/tmRNA (uracil-C(5))-methyltransferase (Q6LLU2; by sequence model)
- Photorhabdus laumondii subsp. laumondii (strain DSM 15139 / CIP 105565 / TT01) (Photorhabdus luminescens subsp. laumondii): trmA, tRNA/tmRNA (uracil-C(5))-methyltransferase (Q7MAX6; by sequence model)
- Pongo abelii (Sumatran orangutan) (Pongo pygmaeus abelii): TRMT2B, tRNA (uracil-5-)-methyltransferase homolog B (Q5RFM7; physiological direction left-to-right; by similarity)
- Proteus mirabilis (strain HI4320): trmA, tRNA/tmRNA (uracil-C(5))-methyltransferase (B4F1H4; by sequence model)
- Pseudoalteromonas atlantica (strain T6c / ATCC BAA-1087): trmA, tRNA/tmRNA (uracil-C(5))-methyltransferase (Q15NK9; by sequence model)
- Pseudoalteromonas translucida (strain TAC 125): trmA, tRNA/tmRNA (uracil-C(5))-methyltransferase (Q3ILM2; by sequence model)
- Pseudomonas aeruginosa (strain ATCC 15692 / DSM 22644 / CIP 104116 / JCM 14847 / LMG 12228 / 1C / PRS 101 / PAO1): trmA, tRNA/tmRNA (uracil-C(5))-methyltransferase (Q9HV78; by sequence model)
- Pseudomonas aeruginosa (strain LESB58): trmA, tRNA/tmRNA (uracil-C(5))-methyltransferase (B7V1D2; by sequence model)
- Pseudomonas aeruginosa (strain UCBPP-PA14): trmA, tRNA/tmRNA (uracil-C(5))-methyltransferase (Q02FV3; by sequence model)
- Pseudomonas entomophila (strain DSM 28517 / CCUG 61470 / CECT 7985 / L48): trmA, tRNA/tmRNA (uracil-C(5))-methyltransferase (Q1I4J8; by sequence model)
- Pseudomonas fluorescens: trmA, tRNA/tmRNA (uracil-C(5))-methyltransferase (Q9RHS9; by sequence model)
- Pseudomonas fluorescens (strain ATCC BAA-477 / NRRL B-23932 / Pf-5): trmA, tRNA/tmRNA (uracil-C(5))-methyltransferase (Q4K5P2; by sequence model)
- Pseudomonas fluorescens (strain Pf0-1): trmA, tRNA/tmRNA (uracil-C(5))-methyltransferase (Q3K6G9; by sequence model)
- Pseudomonas fluorescens (strain SBW25): trmA, tRNA/tmRNA (uracil-C(5))-methyltransferase (C3K2F6; by sequence model)
- Pseudomonas paraeruginosa (strain DSM 24068 / PA7) (Pseudomonas aeruginosa (strain PA7)): trmA, tRNA/tmRNA (uracil-C(5))-methyltransferase (A6VCH5; by sequence model)
- Pseudomonas putida (strain ATCC 47054 / DSM 6125 / CFBP 8728 / NCIMB 11950 / KT2440): trmA, tRNA/tmRNA (uracil-C(5))-methyltransferase (Q88E14; by sequence model)
- Pseudomonas putida (strain ATCC 700007 / DSM 6899 / JCM 31910 / BCRC 17059 / LMG 24140 / F1): trmA, tRNA/tmRNA (uracil-C(5))-methyltransferase (A5W926; by sequence model)
- Pseudomonas putida (strain GB-1): trmA, tRNA/tmRNA (uracil-C(5))-methyltransferase (B0KHR5; by sequence model)
- Pseudomonas putida (strain W619): trmA, tRNA/tmRNA (uracil-C(5))-methyltransferase (B1J3Q4; by sequence model)
- Pseudomonas savastanoi pv. phaseolicola (strain 1448A / Race 6) (Pseudomonas syringae pv. phaseolicola (strain 1448A / Race 6)): trmA, tRNA/tmRNA (uracil-C(5))-methyltransferase (Q48DT0; by sequence model)
- Pseudomonas syringae pv. syringae (strain B728a): trmA, tRNA/tmRNA (uracil-C(5))-methyltransferase (Q4ZNF5; by sequence model)
- Pseudomonas syringae pv. tomato (strain ATCC BAA-871 / DC3000): trmA, tRNA/tmRNA (uracil-C(5))-methyltransferase (Q87WA0; by sequence model)
- Psychromonas ingrahamii (strain DSM 17664 / CCUG 51855 / 37): trmA, tRNA/tmRNA (uracil-C(5))-methyltransferase (A1SSL6; by sequence model)
- Pyrococcus furiosus (strain ATCC 43587 / DSM 3638 / JCM 8422 / Vc1): PF1172, tRNA (uracil(54)-C(5))-methyltransferase (Q8U1N4)
- Pyrococcus horikoshii (strain ATCC 700860 / DSM 12428 / JCM 9974 / NBRC 100139 / OT-3): PH1137, tRNA (uracil(54)-C(5))-methyltransferase (O58864)
- Saccharophagus degradans (strain 2-40 / ATCC 43961 / DSM 17024): trmA, tRNA/tmRNA (uracil-C(5))-methyltransferase (Q21KA1; by sequence model)
- Salmonella agona (strain SL483): trmA, tRNA/tmRNA (uracil-C(5))-methyltransferase (B5F0V3; by sequence model)
- Salmonella arizonae (strain ATCC BAA-731 / CDC346-86 / RSK2980): trmA, tRNA/tmRNA (uracil-C(5))-methyltransferase (A9MHG7; by sequence model)
- Salmonella choleraesuis (strain SC-B67): trmA, tRNA/tmRNA (uracil-C(5))-methyltransferase (Q57H88; by sequence model)
- Salmonella dublin (strain CT_02021853): trmA, tRNA/tmRNA (uracil-C(5))-methyltransferase (B5FPX9; by sequence model)
- Salmonella enteritidis PT4 (strain P125109): trmA, tRNA/tmRNA (uracil-C(5))-methyltransferase (B5QXR0; by sequence model)
- Salmonella gallinarum (strain 287/91 / NCTC 13346): trmA, tRNA/tmRNA (uracil-C(5))-methyltransferase (B5REZ3; by sequence model)
- Salmonella heidelberg (strain SL476): trmA, tRNA/tmRNA (uracil-C(5))-methyltransferase (B4TCR0; by sequence model)
- Salmonella newport (strain SL254): trmA, tRNA/tmRNA (uracil-C(5))-methyltransferase (B4T0X5; by sequence model)
- Salmonella paratyphi A (strain AKU_12601): trmA, tRNA/tmRNA (uracil-C(5))-methyltransferase (B5BJN9; by sequence model)
- Salmonella paratyphi A (strain ATCC 9150 / SARB42): trmA, tRNA/tmRNA (uracil-C(5))-methyltransferase (Q5PK68; by sequence model)
- Salmonella paratyphi B (strain ATCC BAA-1250 / SPB7): trmA, tRNA/tmRNA (uracil-C(5))-methyltransferase (A9N0H5; by sequence model)
- Salmonella paratyphi C (strain RKS4594): trmA, tRNA/tmRNA (uracil-C(5))-methyltransferase (C0Q481; by sequence model)
- Salmonella schwarzengrund (strain CVM19633): trmA, tRNA/tmRNA (uracil-C(5))-methyltransferase (B4TQI0; by sequence model)
- Salmonella typhi: trmA, tRNA/tmRNA (uracil-C(5))-methyltransferase (Q8Z313; by sequence model)
- Salmonella typhimurium (strain LT2 / SGSC1412 / ATCC 700720): trmA, tRNA/tmRNA (uracil-C(5))-methyltransferase (P22038; by sequence model)
- Schizosaccharomyces pombe (strain 972 / ATCC 24843) (Fission yeast): trm2, tRNA (uracil(54)-C(5))-methyltransferase trm2 (Q09833; by similarity)
- Serratia proteamaculans (strain 568): trmA, tRNA/tmRNA (uracil-C(5))-methyltransferase (A8GL74; by sequence model)
- Shewanella amazonensis (strain ATCC BAA-1098 / SB2B): trmA, tRNA/tmRNA (uracil-C(5))-methyltransferase (A1S1Z8; by sequence model)
- Shewanella baltica (strain OS155 / ATCC BAA-1091): trmA, tRNA/tmRNA (uracil-C(5))-methyltransferase (A3DA80; by sequence model)
- Shewanella baltica (strain OS185): trmA, tRNA/tmRNA (uracil-C(5))-methyltransferase (A6WHQ8; by sequence model)
- Shewanella baltica (strain OS195): trmA, tRNA/tmRNA (uracil-C(5))-methyltransferase (A9KW82; by sequence model)
- Shewanella baltica (strain OS223): trmA, tRNA/tmRNA (uracil-C(5))-methyltransferase (B8EBM5; by sequence model)
- Shewanella denitrificans (strain OS217 / ATCC BAA-1090 / DSM 15013): trmA, tRNA/tmRNA (uracil-C(5))-methyltransferase (Q12SP8; by sequence model)
- Shewanella frigidimarina (strain NCIMB 400): trmA, tRNA/tmRNA (uracil-C(5))-methyltransferase (Q089S7; by sequence model)
- Shewanella halifaxensis (strain HAW-EB4): trmA, tRNA/tmRNA (uracil-C(5))-methyltransferase (B0TMV6; by sequence model)
- Shewanella loihica (strain ATCC BAA-1088 / PV-4): trmA, tRNA/tmRNA (uracil-C(5))-methyltransferase (A3Q962; by sequence model)
- Shewanella oneidensis (strain ATCC 700550 / JCM 31522 / CIP 106686 / LMG 19005 / NCIMB 14063 / MR-1): trmA, tRNA/tmRNA (uracil-C(5))-methyltransferase (Q8CX51; by sequence model)
- Shewanella pealeana (strain ATCC 700345 / ANG-SQ1): trmA, tRNA/tmRNA (uracil-C(5))-methyltransferase (A8GYV6; by sequence model)
- Shewanella piezotolerans (strain WP3 / JCM 13877): trmA, tRNA/tmRNA (uracil-C(5))-methyltransferase (B8CH56; by sequence model)
- Shewanella putrefaciens (strain CN-32 / ATCC BAA-453): trmA, tRNA/tmRNA (uracil-C(5))-methyltransferase (A4YB86; by sequence model)
- Shewanella sediminis (strain HAW-EB3): trmA, tRNA/tmRNA (uracil-C(5))-methyltransferase (A8G1G7; by sequence model)
- Shewanella sp. (strain ANA-3): trmA, tRNA/tmRNA (uracil-C(5))-methyltransferase (A0KRK4; by sequence model)
- Shewanella sp. (strain MR-4): trmA, tRNA/tmRNA (uracil-C(5))-methyltransferase (Q0HNV8; by sequence model)
- Shewanella sp. (strain MR-7): trmA, tRNA/tmRNA (uracil-C(5))-methyltransferase (Q0I0C6; by sequence model)
- Shewanella sp. (strain W3-18-1): trmA, tRNA/tmRNA (uracil-C(5))-methyltransferase (A1RP91; by sequence model)
- Shewanella woodyi (strain ATCC 51908 / MS32): trmA, tRNA/tmRNA (uracil-C(5))-methyltransferase (B1KN03; by sequence model)
- Shigella boydii serotype 18 (strain CDC 3083-94 / BS512): trmA, tRNA/tmRNA (uracil-C(5))-methyltransferase (B2TWG0; by sequence model)
- Shigella boydii serotype 4 (strain Sb227): trmA, tRNA/tmRNA (uracil-C(5))-methyltransferase (Q31U23; by sequence model)
- Shigella dysenteriae serotype 1 (strain Sd197): trmA, tRNA/tmRNA (uracil-C(5))-methyltransferase (Q32AE5; by sequence model)
- Shigella flexneri: trmA, tRNA/tmRNA (uracil-C(5))-methyltransferase (Q820Z9; by sequence model)
- Shigella flexneri serotype 5b (strain 8401): trmA, tRNA/tmRNA (uracil-C(5))-methyltransferase (Q0SY26; by sequence model)
- Shigella sonnei (strain Ss046): trmA, tRNA/tmRNA (uracil-C(5))-methyltransferase (Q3YV11; by sequence model)
- Sodalis glossinidius (strain morsitans): trmA, tRNA/tmRNA (uracil-C(5))-methyltransferase (Q2NQZ6; by sequence model)
- Stutzerimonas stutzeri (strain A1501) (Pseudomonas stutzeri): trmA, tRNA/tmRNA (uracil-C(5))-methyltransferase (A4VI15; by sequence model)
- Sulfurimonas denitrificans (strain ATCC 33889 / DSM 1251) (Thiomicrospira denitrificans (strain ATCC 33889 / DSM 1251)): trmA, tRNA/tmRNA (uracil-C(5))-methyltransferase (Q30RT5; by sequence model)
- Sulfurovum sp. (strain NBC37-1): trmA, tRNA/tmRNA (uracil-C(5))-methyltransferase (A6QBC0; by sequence model)
- Teredinibacter turnerae (strain ATCC 39867 / T7901): trmA, tRNA/tmRNA (uracil-C(5))-methyltransferase (C5BTY4; by sequence model)
- Tolumonas auensis (strain DSM 9187 / NBRC 110442 / TA 4): trmA, tRNA/tmRNA (uracil-C(5))-methyltransferase (C4L9A7; by sequence model)
- Vibrio atlanticus (strain LGP32) (Vibrio splendidus (strain Mel32)): trmA, tRNA/tmRNA (uracil-C(5))-methyltransferase (B7VM88; by sequence model)
- Vibrio campbellii (strain ATCC BAA-1116): trmA, tRNA/tmRNA (uracil-C(5))-methyltransferase (A7MXY6; by sequence model)
- Vibrio cholerae serotype O1 (strain ATCC 39315 / El Tor Inaba N16961): trmA, tRNA/tmRNA (uracil-C(5))-methyltransferase (Q9KVJ0; by sequence model)
- Vibrio cholerae serotype O1 (strain ATCC 39541 / Classical Ogawa 395 / O395): trmA, tRNA/tmRNA (uracil-C(5))-methyltransferase (A5F4M4; by sequence model)
- Vibrio cholerae serotype O1 (strain M66-2): trmA, tRNA/tmRNA (uracil-C(5))-methyltransferase (C3LPZ5; by sequence model)
- Vibrio parahaemolyticus serotype O3:K6 (strain RIMD 2210633): trmA, tRNA/tmRNA (uracil-C(5))-methyltransferase (Q87KN8; by sequence model)
- Vibrio vulnificus (strain CMCP6): trmA, tRNA/tmRNA (uracil-C(5))-methyltransferase (Q8DD43; by sequence model)
- Vibrio vulnificus (strain YJ016): trmA, tRNA/tmRNA (uracil-C(5))-methyltransferase (Q7MQ79; by sequence model)
- Wolinella succinogenes (strain ATCC 29543 / DSM 1740 / CCUG 13145 / JCM 31913 / LMG 7466 / NCTC 11488 / FDC 602W) (Vibrio succinogenes): trmA, tRNA/tmRNA (uracil-C(5))-methyltransferase (Q7M7T6; by sequence model)
- Yersinia enterocolitica serotype O:8 / biotype 1B (strain NCTC 13174 / 8081): trmA, tRNA/tmRNA (uracil-C(5))-methyltransferase (A1JI40; by sequence model)
- Yersinia pestis: trmA, tRNA/tmRNA (uracil-C(5))-methyltransferase (Q8ZAA0; by sequence model)
- Yersinia pestis (strain Pestoides F): trmA, tRNA/tmRNA (uracil-C(5))-methyltransferase (A4TRG1; by sequence model)
- Yersinia pestis bv. Antiqua (strain Angola): trmA, tRNA/tmRNA (uracil-C(5))-methyltransferase (A9R6N8; by sequence model)
- Yersinia pestis bv. Antiqua (strain Antiqua): trmA, tRNA/tmRNA (uracil-C(5))-methyltransferase (Q1CBU2; by sequence model)
- Yersinia pestis bv. Antiqua (strain Nepal516): trmA, tRNA/tmRNA (uracil-C(5))-methyltransferase (Q1CNP1; by sequence model)
- Yersinia pseudotuberculosis serotype I (strain IP32953): trmA, tRNA/tmRNA (uracil-C(5))-methyltransferase (Q66G58; by sequence model)
- Yersinia pseudotuberculosis serotype IB (strain PB1/+): trmA, tRNA/tmRNA (uracil-C(5))-methyltransferase (B2JZF7; by sequence model)
- Yersinia pseudotuberculosis serotype O:1b (strain IP 31758): trmA, tRNA/tmRNA (uracil-C(5))-methyltransferase (A7FD13; by sequence model)
- Yersinia pseudotuberculosis serotype O:3 (strain YPIII): trmA, tRNA/tmRNA (uracil-C(5))-methyltransferase (B1JQ46; by sequence model)

Literature: PMID:7748948, PMID:6997293
